Organism: Neisseria flavescens

Member: Penicillin-binding protein 1A, gene mrcA, UniProt O87626, EC 2.4.99.28, 3.4.16.4
  [GlcNAc-(1->4)-Mur2Ac(oyl-L-Ala-gamma-D-Glu-L-Lys-D-Ala-D-Ala)](n)-di-trans,octa-cis-undecaprenyl diphosphate + beta-D-GlcNAc-(1->4)-Mur2Ac(oyl-L-Ala-gamma-D-Glu-L-Lys-D-Ala-D-Ala)-di-trans,octa-cis-undecaprenyl diphosphate = [GlcNAc-(1->4)-Mur2Ac(oyl-L-Ala-gamma-D-Glu-L-Lys-D-Ala-D-Ala)](n+1)-di-trans,octa-cis-undecaprenyl diphosphate + di-trans,octa-cis-undecaprenyl diphosphate + H(+) [RHEA:23708]
  Preferential cleavage: (Ac)2-L-Lys-D-Ala-|-D-Ala. Also transpeptidation of peptidyl-alanyl moieties that are N-acyl substituents of D-alanine.
  Location: Cell inner membrane; Single-pass type II membrane protein
Member: Probable peptidoglycan D,D-transpeptidase PenA, gene penA, UniProt P16873, EC 3.4.16.4
  Preferential cleavage: (Ac)2-L-Lys-D-Ala-|-D-Ala. Also transpeptidation of peptidyl-alanyl moieties that are N-acyl substituents of D-alanine.
  Location: Cell inner membrane; Single-pass membrane protein
  Function: Catalyzes cross-linking of the peptidoglycan cell wall at the division septum.
  Evidence for the pathway: by similarity

Pathway: peptidoglycan biosynthesis (cell wall biogenesis) in Neisseria flavescens.
